Reaction: GDP (MNXM1103285) + Coenzyme ferredoxin 420-5 (MNXM5688) + phosphate (MNXM9) = GTP (MNXM1103553) + Coenzyme ferredoxin 420-4 (MNXM5687) + L-glutamate (MNXM741173)
Not balanced or not checked.

The same reaction in each source database:
- BiGG: GDP C10H12N5O11P2 + H+ + Phosphate + Coenzyme ferredoxin 420-5 = L-Glutamate + GTP C10H12N5O14P3 + Coenzyme ferredoxin 420-4
- ModelSEED: L-Glutamate + GTP + coenzyme ferredoxin 420-4 = Phosphate + GDP + H+ + coenzyme ferredoxin 420-5

Names: GF4GL 4; gamma-F420-4:gamma-L-glutamate ligase; GF4GL-4

Source identifiers: BiGG GF4GL_4, ModelSEED rxn10529
MetaNetX MNXR188109
